Reaction class: C1a-C1a:C1z+*-*+C2c:*-*; C1a-C1a:C1z+*-*+C2c:*-*; C1y-C2c:*-*:C1a+C1x+C1z-C1a+C1b+C2b; C1y-C2c:C1z+*-*+C1a:C1x+C1z-C1b+C2b; C1z-C2b:C1a+C1y-*+*:C1b+C1y-C1b+C2c; C1z-C2b:C1a+C2y-*+*:C1x+C1y-C1b+C2c; C2y-C2c:C1z+*-*+C1a:C1a+C2x-C1a+C2b
KEGG reaction class RC02623 (atom-type changes at the reaction centre, the different atoms and the matched atoms)

[Substrate-product pairs]
Geranylgeranyl diphosphate / Terpentedienyl diphosphate

[Reactions]
Geranylgeranyl diphosphate <=> Terpentedienyl diphosphate (R09714)
